# MPIG6B
Organism: Homo sapiens
Protein name: Megakaryocyte and platelet inhibitory receptor G6b

Receptors in cell-cell communication lists:
1. AGER (Advanced glycation end product-specific receptor): listed by Cellinker (via LIANA), NicheNet v2
2. BOC (Brother of CDO): listed by Cellinker (via LIANA), NicheNet v2
3. IL1RL1 (Interleukin-1 receptor-like 1): listed by Cellinker (via LIANA), NicheNet v2
4. OSCAR (Osteoclast-associated immunoglobulin-like receptor): listed by Cellinker (via LIANA), NicheNet v2
5. ROBO1 (Roundabout homolog 1): listed by Cellinker (via LIANA), NicheNet v2
6. TNFRSF21 (Tumor necrosis factor receptor superfamily member 21): listed by Cellinker (via LIANA), NicheNet v2
7. UNC5A (Netrin receptor UNC5A): listed by Cellinker (via LIANA), NicheNet v2
8. UNC5D (Netrin receptor UNC5D): listed by Cellinker (via LIANA), NicheNet v2